A KEGG ortholog group

Pathways:
* MicroRNAs in cancer (map05206)

Functional classification:
* KEGG Orthology (KO) > Brite Hierarchies > Protein families: signaling and cellular processes > Exosome
* KEGG Orthology (KO) > Brite Hierarchies > RNA family > Non-coding RNAs
* Exosome > Exosomal RNA > Exosomal RNA of ovarian cancer cells
* Exosome > Exosomal RNA > Exosomal RNA of lung cancer cells
* Non-coding RNAs > Other eukaryotic RNA > Micro RNA

This ortholog is microRNA 205.
KEGG ortholog K17150
Symbol: MIR205

Genes in model organisms:
* Homo sapiens (human): MIR205
* Mus musculus (house mouse): Mir205
* Rattus norvegicus (rat): Mir205
* Danio rerio (zebrafish): dre-mir-205

References:
* Hagman Z et al. miR-205 negatively regulates the androgen receptor and is associated with adverse outcome of prostate cancer patients. Br J Cancer 108:1668-76 (2013) PMID:23571738
